Text mining of the figure suggests these Homo sapiens genes: GRB2, MYD88, IRAK1, IRAK4, TRAF6, RAF1, LBP, STAT1, STAT3

Caption: Effects of MEHTCMPs on the MAPK signaling pathway. ⊥ represents inhibition and → represents promotion. First, JNK and P38 are activated by activated TLRs and IL-1R, which interact with the junction protein MyD88, phosphorylating IRAK-1/4 and interacting with TRAF6 to activate TAK1, which in turn activates MKK3/6 and MKK4/7, leading to the activation of JNK and p38 MAPK and the modulation of downstream protein expression, regulating the release of inflammatory factors. ERK is mainly activated by RTK and requires the participation of Ras, PKC, and Raf proteins. Normally, ERK is located in the cytoplasm, but once activated, ERK rapidly crosses the nuclear membrane and activates transcription factors such as STATs and Fos, thus regulating the release of inflammatory factors. By Figdraw2.0
Paper: Progress on the Anti-Inflammatory Activity and Structure–Efficacy Relationship of Polysaccharides from Medical and Edible Homologous Traditional Chinese Medicines. Yuanyuan Zhang, et al. Molecules. 2024 Aug;29(16). PMC11356930, F3
Pathway figure: MEHTCMPs on the MAPK signaling pathway
